The TREM2-DAP12 signaling pathway in Nasu–Hakola disease: a molecular genetics perspective.
The TREM2-DAP12 signaling pathway in Nasu–Hakola disease: a molecular genetics perspective. Junjie Xing, et al. Res Rep Biochem. 2015;5:89-100. PMC4605443, F1

Multimeric or high-affinity ligand-induced TREM2 signaling promotes myeloid cell activation.Notes: In response to high-affinity ligand binding to heavily glycosylated TREM2, Src family kinases phosphorylate the two tyrosines within ITAM of DAP12 and the YINM motif of DAP10, which forms docking sites for the Syk and Pi3K. Pi3K converts PiP2 to PiP3 leading to the recruitment of LAB adapter protein and multiple signaling effectors including SLP-76, PLC-γ2, AKT, VAV3, Tec kinases, and Grb2. This signaling complex then leads to the activation of ERK, CARD9, calcineurin, ROS, and calcium flux. These signals increase activation and nuclear localization of transcription factors AP1, NF-κB, and NFAT to promote cell proliferation, cell survival, phagocytosis, pro-inflammatory cytokine production, and cytoskeletal rearrangement.Abbreviations: TReM2, triggering receptor expressed on myeloid cells-2; iTAM, immunoreceptor tyrosine-based activation motif; DAP12, DNAX-activating protein 12; Syk, spleen tyrosine kinase; Pi3K, phosphatidylinositol-3 kinase; PiP2, phosphatidylinositol-4,5-bisphosphate; PiP3, phosphatidylinositol-3,4,5-trisphosphate; LAB, linker for the activation of B cells; SLP-76, Src homology 2 domain-containing leukocyte protein of 76 kDa; PLC-γ2, phospholipase C gamma-2; Grb2, growth factor-receptor-bound protein 2; ROS, reactive oxygen species; NFAT, nuclear factor activated T cell; SOS1, son of sevenless homolog1; DAG, diacylglycerol; iP3, inositol-1,4,5-trisphosphate; PKC, protein kinase C; RasGRP, Ras guanyl nucleotide-releasing protein; CaMK, calmodulin-dependent kinase.

Text mining of the figure suggests these Homo sapiens genes: TREM2, TEC, SRC, GRB2, SYK, SOS1, CARD9, GSK3B, CTNNB1
Text mining of the figure suggests these Mus musculus genes: Trem2, Tec, Src, Grb2, Syk, Sos1, Card9, Gsk3b, Ctnnb1
